Proposed pathways for JNK-dependent and JNK-independent apoptosis induction by arsenite and vincristine
The contribution of c-Jun N-terminal kinase activation and subsequent Bcl-2 phosphorylation to apoptosis induction in human B-cells is dependent on the mode of action of specific stresses. Donna E. Muscarella, et al. Toxicol Appl Pharmacol. ;228(1):93-104. PMC2349100, F10

Proposed pathways for JNK-dependent and JNK-independent apoptosis induction by arsenite and vincristine. (A) Vincristine induced microtubule damage leads to phosphorylation of JNK which, in turn, translocates to the nucleus and phosphorylates the transcription factor c-Jun leading to the induction of multiple nuclear substrates, including c-Jun itself. In addition, activated JNK phosphorylates the cytoplasmic substrate, Bcl-2 at thr-56 leading to its inactivation. The JNK inhibitor SP6 blocks c-Jun induction as well as Bcl-2 phosphorylation leading to an inhibition of apoptosis. Non-lethal heat stress also attenuates vincristine-induced phosphorylation of JNK and Bcl-2 thus blocking the induction of apoptosis. Whether this is due to the stabilization of microtubules by heat stress proteins or by direct effects of hypethermia on the JNK pathway is presently unknown. (B) Global proteotoxic damage induced by arsenite exposure leads to the phosphorylation of JNK that, in turn, phosphorylates the transcription factor c-Jun, leading to the induction of nuclear substrates, including c-Jun itself. However, phosphorylation of the cytoplasmic substrate Bcl-2 does not occur and inhibiting JNK with SP6 does not attenuate apoptosis. Lethal heat stress or arsenite (but not vincristine or non-lethal heat stress) induce a robust p53 response that is associated with apoptosis induction in this scenario.
